Roles of ROS, lipid signaling, and phytohormones in guard cell SAR
Multi-Omics Revealed Molecular Mechanisms Underlying Guard Cell Systemic Acquired Resistance. Lisa David, et al. Int J Mol Sci. 2021 Jan;22(1):191. PMC7795379, F6

Overview of the roles of ROS, lipid signaling, and phytohormones in guard cell SAR. Guard cell SAR overlaps with basal immune response, which involves recognition of pathogen-associated molecular patterns (PAMPs) by receptors such as flagellin-sensing 2 (FLS2) and brassinosteroid insensitive 1-associated kinase 1 (BAK1), activation of Botrytis-induced kinase 1 (BIK1). BIK1 then activates respiratory burst oxidase homologs (RBOH) D/F to generate ROS. Palmitic acid, an activator for Toll-like receptors TLR 2 and 4, may also activate FLS2. Additionally, systemic immune signals activate biosynthesis of salicylic acid (SA), promoting H2O2 production via peroxidases. SA biosynthesis starts in the plastids and pathway intermediates are transported by enhanced disease susceptibility 5 (EDS5) to the cytoplasm to produce SA. SA binds to its receptor non-expressor of pathogenesis-related (NPR1), a key regulator of SAR. Abscisic acid (ABA) can also activate RBOH, adding to ROS signaling. Ultimately, both SA and ABA act on membrane anion channels, driving water to move out and stomatal closure. Primed guard cells showed decreases in octoxynol-2, related to linolenic acid, an essential fatty acid found in chloroplasts, from which 12-oxophytodienoic acid (12-OPDA), a precursor for jasmonate (JA) is derived. JA is a precursor for jasmonic acid isoleucine (JA-Ile) which binds to coronatine-insensitive 1 (COI1) and the COI1/SCF complex blocks RBOH D/F generation of ROS. During pathogen-induced stomatal opening, the Pst toxin coronatine (COR) structurally mimics the JA-Ile and binds to COI1. COR also represses SA synthesis, leading to reopening of stomata. Intercellular accumulation of ROS leads to oxidative stress and membrane alterations. Oxidation of fatty acids and lipids helps to reduce oxidative stress. Cellular redox perturbation regulates key signaling proteins including mitogen-activated protein kinases (MPKs), NPR1, and lectin receptor kinases (LECRK). Glutathione (GSH) is important for the glutathione redox cycle and detoxification involves GSH peroxidase, GSH reductase, and glutathione S-transferases (GSTs).

Automatic matches of the figure's words to Homo sapiens gene names (unchecked): NPR1, SULT1A1, ST8SIA4, PAM, LRIT1, SHCBP1, LOX, HPGDS, DECR1
